Automatic matches of the figure's words to Homo sapiens gene names (unchecked): CROT, HADHA, ECHS1

Caption: Summary of the effects of TCDD on fatty acid oxidation. Inhibition of β-oxidation in TCDD-induced hepatic steatosis involves the (i) repression of FA binding proteins, (ii) repression of FA activation, and (iii) induction of thioesterase activity. Acyl-CoA synthetase repression reduces activated FAs available for β-oxidation while the repression of binding proteins increases acyl-CoA susceptibility to hydrolysis by induced thioesterases. VLCFAs and LCFAs were partially metabolized in peroxisomal β-oxidation (green box) to medium-length chain FAs (MCFAs) due to peroxisomal specific thioesterase activity which deactivates acyl-CoAs. Peroxisomal CROT transports MCFAs out of peroxisomes to the mitochondria (orange box). MCFAs, such as octanoic acid, could also diffuse out of peroxisomes and into mitochondria where they undergo oxidation following activation by acyl-CoA synthetases. In the canonical pathway, acyl-CoAs are first oxidized by acyl-CoA dehydrogenases that were minimally affected by TCDD. Two enzymes catalyze the subsequent step of mitochondrial β-oxidation; HADHA (which prefers long chain acyl-CoAs) and ECHS1 which prefers short and medium chain acyl-CoAs. Peroxisomal and mitochondrial medium chain acyl-CoA species would accumulate, specifically octenoyl-CoA, due to substrate overload and inhibition of ECHS1 activity by accumulating octenoyl-CoA levels. Octenoyl-CoA accumulation also sequesters free CoASH inhibiting other CoASH-dependent reactions including the thiolytic cleavage of the ketoacyl-CoA into acetyl-CoA and an acyl-CoA that is 2 carbons shorter. Therefore, TCDD dose-dependently induced a futile cycle of FA activation and acyl-CoA hydrolysis leading to octenoyl-CoA accumulation that inhibits ECHS1 activity and depletes free coenzyme A required by enzymes in other pathways leading to the inhibition of β-oxidation and energy depletion. With β-oxidation impaired, accumulating FFAs undergo ω-oxidation leading to increases in DCAs. Proteins are denoted with an oval. Red arrows indicate induction and blue arrows indicate repression. Solid lines denote reactions while dashed lines denote substrate trafficking. The figure was created using Adobe Illustrator (v25.2).
Paper: Thioesterase induction by 2,3,7,8-tetrachlorodibenzo-p-dioxin results in a futile cycle that inhibits hepatic β-oxidation. Giovan N. Cholico, et al. Sci Rep. 2021;11:15689. PMC8333094, F9
Pathway figure: Thioesterase induction by 2,3,7,8-tetrachlorodibenzo-p-dioxin results in a futile cycle that inhibits hepatic Beta-oxidation
